# 3-Hydroxy-3-methyl-2-oxobutanoic acid
KEGG compound C04181
Also called: 3-Hydroxy-3-methyl-2-oxobutanoate; 2-Oxo-3-hydroxyisovalerate

[Properties]
Formula: C5H8O4
Exact mass: 132.0423
Mol weight: 132.11

[Reactions]
2-Acetolactate <=> 3-Hydroxy-3-methyl-2-oxobutanoic acid (R03052, EC 5.4.99.3)
(R)-2,3-Dihydroxy-3-methylbutanoate + NADP+ <=> 3-Hydroxy-3-methyl-2-oxobutanoic acid + NADPH + H+ (R04440, EC 1.1.1.86)
(S)-2-Acetolactate <=> 3-Hydroxy-3-methyl-2-oxobutanoic acid (R05071, EC 1.1.1.86, 5.4.99.3)

[Pathways]
Valine, leucine and isoleucine biosynthesis (map00290)
Biosynthesis of secondary metabolites (map01110)
2-Oxocarboxylic acid metabolism (map01210)

[Modules]
Valine/isoleucine biosynthesis, pyruvate => valine / 2-oxobutanoate => isoleucine (M00019)

[Classification]
Lipids > FA  Fatty acyls > FA01 Fatty Acids and Conjugates > FA0102 Branched fatty acids

[Cross-references]
PubChem: 6858
LIPIDMAPS: LMFA01020277
PDB-CCD: WXU[PDBj]
NIKKAJI: J2.362.068E
